tetratricopeptide repeat protein 7
KEGG ortholog K21843
Symbol: TTC7

## Diseases
* Gastrointestinal defects and immunodeficiency syndrome (H02331)

## Functional classification
* KEGG Orthology (KO) > Brite Hierarchies > Protein families: genetic information processing > Membrane trafficking
* Membrane trafficking > Endocytosis > Others > EFR3-PI4KIII alpha complex and associated proteins

## Genes in model organisms
* Homo sapiens (human): TTC7B, TTC7A
* Mus musculus (house mouse): Ttc7b, Ttc7
* Drosophila melanogaster (fruit fly): Ttc7
* Caenorhabditis elegans (nematode): ttc-7
* Arabidopsis thaliana (thale cress): NPGR1, NPG1, NPGR2
* Rattus norvegicus (rat): Ttc7a, Ttc7b
* Danio rerio (zebrafish): ttc7a, ttc7b
* Oryza sativa japonica (Japanese rice): 136351250, 4331555, 4331967, 4351154, 4352544

## References
* Nakatsu F et al. PtdIns4P synthesis by PI4KIIIalpha at the plasma membrane and its impact on plasma membrane identity. J Cell Biol 199:1003-16 (2012) PMID:23229899
